MNXR204538: reaction in the MetaNetX namespace

Reaction: docosa-4,7,10,13,16-pentaenoic acid [side 1] = docosa-4,7,10,13,16-pentaenoic acid [side 2]
Mass and charge balanced. Transport between compartments.
Compounds:
- docosa-4,7,10,13,16-pentaenoic acid (MNXM1560581; vmhM:dcsptn1), C22H33O2, charge -1, SMILES CCCCC/C=C/C/C=C\C/C=C\C/C=C\C/C=C\CCC(=O)[O-]

The same reaction in each source database:
- VMH DCSPTN1t: docosa-4,7,10,13,16-pentaenoic acid [extracellular] => docosa-4,7,10,13,16-pentaenoic acid [cytosol]
- VMH HMR_9744: docosa-4,7,10,13,16-pentaenoic acid [lysosome] => docosa-4,7,10,13,16-pentaenoic acid [cytosol]
